MNXR197050: RXN-5.c

Reaction: Uracil (MNXM1368457) = 2-hydroxy-4-carboxypyrimidine (MNXM6717)
Not balanced or not checked.
Compounds:
- Uracil (MNXM1368457; seedM:cpd00092), C4H4N2O2, charge 0, SMILES O=C1CC=NC(=O)N1
- 2-hydroxy-4-carboxypyrimidine (MNXM6717; metacycM:2-HYDROXY-4-CARBOXYPYRIMIDINE), C5H3N2O3, charge -1, SMILES O=C([O-])C1=NC(O)=NC=C1

The same reaction in each source database:
- ModelSEED rxn24029 (RXN-5.c): Uracil = 2-hydroxy-4-carboxypyrimidine
